Pathway figure: Effects and major pathways of ROS-mediated pathophysiology on cardiovascular diseases following PM exposure
Paper: Particulate Matter-Induced Emerging Health Effects Associated with Oxidative Stress and Inflammation. Eun Yeong Lim, et al. Antioxidants (Basel). 2024 Oct;13(10). PMC11505051, F4

Caption: Effects and major pathways of ROS-mediated pathophysiology on cardiovascular diseases following PM exposure. Myeloperoxidase: MPO; neutrophil elastase: NE; particulate matter: PM; reactive oxygen species: ROS. Created with BioRender.com. accessed on 20 September 2024
